CellML model: Updated Luo-Rudy Mammalian Ventricular Model II

Publication: PMID 7788872, PMID 9349389, PMID 10318671, PMID 10777735

This model has been curated and validated by Penny Noble of Oxford University and is known to run in PCEnv and COR.
A subsequent pair of papers by Ching-hsing Luo and Yoram Rudy (1994a; 1994b) further developed the Luo-Rudy I model by addressing some of the issues which were not investigated in their original model. In particular, the LR-II model incorporates a more thorough description of the processes which regulate intracellular calcium ion concentration and the movement of calcium ions through the cell and to and from the sarcoplasmic reticulum (see figure 1 below).
The complete original paper reference is cited below:
A Dynamic Model of the Cardiac Ventricular Action Potential - Simulations of Ionic Currents and Concentration Changes, Ching-hsing Luo and Yoram Rudy, 1994, Circulation Research , 74, 1071-1097.
Since the model was published in 1994, it has been updated several times, incorporating new experimental data taken from papers written by other authors. These modifications have been considered in the model presented here. To illustrate how the Luo-Rudy II dynamic model has been developed, see the sequence of diagrams. The 1997 Shaw and Rudy model diagram is identical to the 1999 Viswanathan model diagram since the only difference between the two models is that the Viswanathan model introduces a second activation gate (Xs2) into the formulation of IKs. In addition, the development of the Luo-Rudy II model has been documented by Case Western Reserve University (To view this website, follow this link: http://www.cwru.edu/med/CBRTC/LRdOnline/development.htm
All the original paper references are cited below:
Two Components of the Delayed Rectifier K+ Current in Ventricular Myocytes of the Guinea Pig Type, Jinglin Zeng, Kenneth R. Laurita, David S. Rosenbaum and Yoram Rudy, 1995, Circulation Research , 77, 140-152. (The full text version of the article is available for Journal Members on the Circulation Research website.) PubMed ID: 7788872
Electrophysiological effects of acute myocardial ischemia: a theoretical study of altered cell excitability and action potential duration, Robin M. Shaw and Yoram Rudy, 1997, Cardiovascular Research , 35, 256-272. Full text and PDF versions of the article are available to subscribers on the Science Direct website. PubMed ID: 9349389
Effects of IKr and IKs Heterogeneity on Action Potential Duration and Its Rate Dependence: A Simulation Study, Prakash C. Viswanathan, BE; Robin M. Shaw, PhD; and Yoram Rudy, PhD, 1999, Circulation , 99, 2466-2474. (Full text and PDF versions of the article are available for Journal Members on the Circulation website.) PubMed ID: 10318671
Action Potential and Contractility in [Na+]i Overloaded Cardiac Myocytes, Gregory M. Faber and Yoram Rudy, 2000, Biophysical Journal , 78, 2392-2404. (Full text and PDF versions of the article are available for Journal Members on the Biophysical Journal website.) PubMed ID: 10777735

Component cell
  values: V = -85.1262 millivolt, R = 8314 joule per kilomole kelvin, T = 310 kelvin, F = 96485 coulomb per mole, stim_start = 100 ms, stim_end = 9e+06 ms, stim_period = 1000 ms, stim_duration = 2 ms, stim_amplitude = -25.5 microA per microF
  I_st = {stim_amplitude if time >= stim_start and time <= stim_end and time - stim_start - floor((time - stim_start) / stim_period) * stim_period <= stim_duration; otherwise 0}
  dVdt = -(i_Na + i_Ca_L + i_Ca_T + i_Kr + i_Ks + i_K_Na + i_K_ATP + i_to + i_K1 + i_Kp + i_NaCa + i_p_Ca + i_Na_b + i_Ca_b + i_NaK + i_ns_Ca + I_st)
  d(V)/dtime = dVdt
Component fast_sodium_current
  values: g_Na = 16 milliS per microF
  E_Na = R * T / F * ln(Nao / Nai)
  i_Na = g_Na * m^3 * h * j * (V - E_Na)
Component fast_sodium_current_m_gate
  values: m = 0.0015133, delta_m = 1e-05 millivolt
  E0_m = V + 47.13
  alpha_m = {0.32 * E0_m / (1 - exp((-0.1) * E0_m)) if abs(E0_m) >= delta_m; otherwise 3.2}
  beta_m = 0.08 * exp((-V) / 11)
  d(m)/dtime = alpha_m * (1 - m) - beta_m * m
Component fast_sodium_current_h_gate
  values: h = 0.985319
  alpha_h = {0.135 * exp((80 + V) / (-6.8)) if V < -40; otherwise 0}
  beta_h = {3.56 * exp(0.079 * V) + 310000 * exp(0.35 * V) if V < -40; otherwise 1 / (0.13 * (1 + exp((V + 10.66) / (-11.1))))}
  d(h)/dtime = alpha_h * (1 - h) - beta_h * h
Component fast_sodium_current_j_gate
  values: j = 0.990732
  alpha_j = {(-(127140 * exp(0.2444 * V) + 3.474e-05 * exp((-0.04391) * V))) * (V + 37.78) / (1 + exp(0.311 * (V + 79.23))) if V < -40; otherwise 0}
  beta_j = {0.1212 * exp((-0.01052) * V) / (1 + exp((-0.1378) * (V + 40.14))) if V < -40; otherwise 0.3 * exp((-2.535e-07) * V) / (1 + exp((-0.1) * (V + 32)))}
  d(j)/dtime = alpha_j * (1 - j) - beta_j * j
Component L_type_Ca_channel
  values: gamma_Nai = 0.75, gamma_Nao = 0.75, gamma_Ki = 0.75, gamma_Ko = 0.75, gamma_Cai = 1, gamma_Cao = 0.341, P_Ca = 0.00054 litre per farad millisecond, P_Na = 6.75e-07 litre per farad millisecond, P_K = 1.93e-07 litre per farad millisecond
  I_CaCa = P_Ca * 2^2 * V * F^2 / (R * T) * (gamma_Cai * Cai * exp(2 * V * F / (R * T)) - gamma_Cao * Cao) / (exp(2 * V * F / (R * T)) - 1)
  I_CaNa = P_Na * 1^2 * V * F^2 / (R * T) * (gamma_Nai * Nai * exp(1 * V * F / (R * T)) - gamma_Nao * Nao) / (exp(1 * V * F / (R * T)) - 1)
  I_CaK = P_K * 1^2 * V * F^2 / (R * T) * (gamma_Ki * Ki * exp(1 * V * F / (R * T)) - gamma_Ko * Ko) / (exp(1 * V * F / (R * T)) - 1)
  i_CaCa = d * f * f_Ca * I_CaCa
  i_CaNa = d * f * f_Ca * I_CaNa
  i_CaK = d * f * f_Ca * I_CaK
  i_Ca_L = i_CaCa + i_CaK + i_CaNa
Component L_type_Ca_channel_d_gate
  values: d = 5.90656e-06
  E0_d = V + 10
  d_infinity = 1 / (1 + exp((-E0_d) / 6.24))
  tau_d = {1 / (0.035 * 6.24 * 2) if abs(E0_d) < 1e-05; otherwise 1 * d_infinity * (1 - exp((-E0_d) / 6.24)) / (0.035 * E0_d)}
  alpha_d = d_infinity / tau_d
  beta_d = (1 - d_infinity) / tau_d
  d(d)/dtime = alpha_d * (1 - d) - beta_d * d
Component L_type_Ca_channel_f_gate
  values: f = 0.999391
  f_infinity = 1 / (1 + exp((V + 35.06) / 8.6)) + 0.6 / (1 + exp((50 - V) / 20))
  tau_f = 1 / (0.0197 * exp(-(0.0337 * (V + 10))^2) + 0.02)
  alpha_f = f_infinity / tau_f
  beta_f = (1 - f_infinity) / tau_f
  d(f)/dtime = alpha_f * (1 - f) - beta_f * f
Component L_type_Ca_channel_f_Ca_gate
  values: Km_Ca = 0.0006 millimolar
  f_Ca = 1 / (1 + Cai / Km_Ca)
Component T_type_Ca_channel
  values: g_CaT = 0.05 milliS per microF
  i_Ca_T = g_CaT * b * b * g * (V - E_Ca)
Component T_type_Ca_channel_b_gate
  values: b = 0.00137828
  b_inf = 1 / (1 + exp((-(V + 14)) / 10.8))
  tau_b = 3.7 + 6.1 / (1 + exp((V + 25) / 4.5))
  d(b)/dtime = (b_inf - b) / tau_b
Component T_type_Ca_channel_g_gate
  values: g = 0.988598
  g_inf = 1 / (1 + exp((V + 60) / 5.6))
  tau_g = {(-0.875) * V + 12 if V <= 0; otherwise 12}
  d(g)/dtime = (g_inf - g) / tau_g
Component rapid_delayed_rectifier_potassium_current
  values: G_Kr = 0.02614 milliS per microF
  g_Kr = G_Kr * sqrt(Ko / 5.4)
  Rect = 1 / (1 + exp((V + 9) / 22.4))
  i_Kr = g_Kr * xr * Rect * (V - E_K)
Component rapid_delayed_rectifier_potassium_current_xr_gate
  values: xr = 0.000207067
  xr_infinity = 1 / (1 + exp((-(V + 21.5)) / 7.5))
  tau_xr = 1 / (0.00138 * (V + 14.2) / (1 - exp((-0.123) * (V + 14.2))) + 0.00061 * (V + 38.9) / (exp(0.145 * (V + 38.9)) - 1))
  d(xr)/dtime = (xr_infinity - xr) / tau_xr
Component slow_delayed_rectifier_potassium_current
  values: G_Ks = 0.433 milliS per microF, PNaK = 0.01833
  E_Ks = R * T / F * ln((Ko + PNaK * Nao) / (Ki + PNaK * Nai))
  g_Ks = G_Ks * (1 + 0.6 / (1 + (3.8e-05 / Cai)^1.4))
  i_Ks = g_Ks * xs1 * xs2 * (V - E_Ks)
Component slow_delayed_rectifier_potassium_current_xs1_gate
  values: xs1 = 0.0071361
  xs1_infinity = 1 / (1 + exp((-(V - 1.5)) / 16.7))
  tau_xs1 = 1 / (7.19e-05 * (V + 30) / (1 - exp((-0.148) * (V + 30))) + 0.000131 * (V + 30) / (exp(0.0687 * (V + 30)) - 1))
  d(xs1)/dtime = (xs1_infinity - xs1) / tau_xs1
Component slow_delayed_rectifier_potassium_current_xs2_gate
  values: xs2 = 0.039519
  xs2_infinity = 1 / (1 + exp((-(V - 1.5)) / 16.7))
  tau_xs2 = 4 / (7.19e-05 * (V + 30) / (1 - exp((-0.148) * (V + 30))) + 0.000131 * (V + 30) / (exp(0.0687 * (V + 30)) - 1))
  d(xs2)/dtime = (xs2_infinity - xs2) / tau_xs2
Component time_independent_potassium_current
  values: G_K1 = 0.75 milliS per microF
  g_K1 = G_K1 * sqrt(Ko / 5.4)
  E_K = R * T / F * ln(Ko / Ki)
  i_K1 = g_K1 * K1_infinity * (V - E_K)
Component time_independent_potassium_current_K1_gate
  alpha_K1 = 1.02 / (1 + exp(0.2385 * (V - E_K - 59.215)))
  beta_K1 = 1 * (0.49124 * exp(0.08032 * (V - E_K + 5.476)) + exp(0.06175 * (V - E_K - 594.31))) / (1 + exp((-0.5143) * (V - E_K + 4.753)))
  K1_infinity = alpha_K1 / (alpha_K1 + beta_K1)
Component plateau_potassium_current
  values: g_Kp = 0.00552 milliS per microF
  Kp = 1 / (1 + exp((7.488 - V) / 5.98))
  i_Kp = g_Kp * Kp * (V - E_K)
Component sodium_activated_potassium_current
  values: g_K_Na = 0.12848 milliS per microF, nKNa = 2.8, kdKNa = 66 millimolar
  pona = 0.85 / (1 + (kdKNa / Nai)^nKNa)
  pov = 0.8 - 0.65 / (1 + exp((V + 125) / 15))
  i_K_Na = g_K_Na * pona * pov * (V - E_K)
Component ATP_sensitive_potassium_current
  values: i_K_ATP_on = 1, nATP = 0.24, nicholsarea = 5e-05, ATPi = 3 millimolar, hATP = 2, kATP = 0.00025 millimolar
  g_K_ATP = i_K_ATP_on * 0.000193 / nicholsarea
  pATP = 1 / (1 + (ATPi / kATP)^hATP)
  GKbaraATP = g_K_ATP * pATP * (Ko / 4)^nATP
  i_K_ATP = GKbaraATP * (V - E_K)
Component transient_outward_current
  g_to = 0 * 0.5
  rvdv = exp(V / 100)
  i_to = g_to * zdv^3 * ydv * rvdv * (V - E_K)
Component transient_outward_current_zdv_gate
  values: zdv = 0.0145378
  alpha_zdv = 10 * exp((V - 40) / 25) / (1 + exp((V - 40) / 25))
  beta_zdv = 10 * exp((-(V + 90)) / 25) / (1 + exp((-(V + 90)) / 25))
  tau_zdv = 1 / (alpha_zdv + beta_zdv)
  zdv_ss = alpha_zdv / (alpha_zdv + beta_zdv)
  d(zdv)/dtime = (zdv_ss - zdv) / tau_zdv
Component transient_outward_current_ydv_gate
  values: ydv = 0.999939
  alpha_ydv = 0.015 / (1 + exp((V + 60) / 5))
  beta_ydv = 0.1 * exp((V + 25) / 5) / (1 + exp((V + 25) / 5))
  tau_ydv = 1 / (alpha_ydv + beta_ydv)
  ydv_ss = alpha_ydv / (alpha_ydv + beta_ydv)
  d(ydv)/dtime = (ydv_ss - ydv) / tau_ydv
Component sarcolemmal_calcium_pump
  values: K_mpCa = 0.0005 millimolar, I_pCa = 1.15 microA per microF
  i_p_Ca = I_pCa * Cai / (K_mpCa + Cai)
Component sodium_background_current
  values: g_Nab = 0.004 milliS per microF
  i_Na_b = g_Nab * (V - E_Na)
Component calcium_background_current
  values: g_Cab = 0.003016 milliS per microF
  E_Ca = R * T / (2 * F) * ln(Cao / Cai)
  i_Ca_b = g_Cab * (V - E_Ca)
Component sodium_potassium_pump
  values: I_NaK = 2.25 microA per microF, K_mNai = 10 millimolar, K_mKo = 1.5 millimolar
  sigma = 1 / 7 * (exp(Nao / 67.3) - 1)
  f_NaK = 1 / (1 + 0.1245 * exp((-0.1) * V * F / (R * T)) + 0.0365 * sigma * exp((-V) * F / (R * T)))
  i_NaK = I_NaK * f_NaK * 1 / (1 + (K_mNai / Nai)^2) * Ko / (Ko + K_mKo)
Component non_specific_calcium_activated_current
  values: K_m_ns_Ca = 0.0012 millimolar
  P_ns_Ca = 1.75e-07
  I_ns_Na = P_ns_Ca * 1^2 * V * F^2 / (R * T) * (gamma_Nai * Nai * exp(1 * V * F / (R * T)) - gamma_Nao * Nao) / (exp(1 * V * F / (R * T)) - 1)
  I_ns_K = P_ns_Ca * 1^2 * V * F^2 / (R * T) * (gamma_Ki * Ki * exp(1 * V * F / (R * T)) - gamma_Ko * Ko) / (exp(1 * V * F / (R * T)) - 1)
  i_ns_Na = I_ns_Na * 1 / (1 + (K_m_ns_Ca / Cai)^3)
  i_ns_K = I_ns_K * 1 / (1 + (K_m_ns_Ca / Cai)^3)
  i_ns_Ca = i_ns_Na + i_ns_K
Component Na_Ca_exchanger
  values: c1 = 0.00025 microA per microF, c2 = 0.0001, gamma = 0.15
  i_NaCa = c1 * exp((gamma - 1) * V * F / (R * T)) * (exp(V * F / (R * T)) * Nai^3 * Cao - Nao^3 * Cai) / (1 + c2 * exp((gamma - 1) * V * F / (R * T)) * (exp(V * F / (R * T)) * Nai^3 * Cao + Nao^3 * Cai))
Component calcium_dynamics
  values: G_rel_max = 60 per ms, G_rel_overload = 4 per ms, tau_tr = 180 ms, K_mrel = 0.0008 millimolar, delta_Ca_ith = 0.00018 millimolar, CSQN_max = 10 millimolar, K_mCSQN = 0.8 millimolar, K_mup = 0.00092 millimolar, I_up = 0.00875 millimolar per ms, Ca_NSR_max = 15 millimolar, Cai = 9.15268e-05 millimolar, Cao = 1.8 millimolar, Ca_JSR = 1.02458 millimolar, Ca_NSR = 1.51676 millimolar, K_mTn = 0.0005 millimolar, K_mCMDN = 0.00238 millimolar, Tn_max = 0.07 millimolar, CMDN_max = 0.05 millimolar, APtrack = 0, APtrack2 = 0, APtrack3 = 0.00012948, Cainfluxtrack = -0 millimolar, OVRLDtrack = 0, OVRLDtrack2 = 0, OVRLDtrack3 = 0, CSQNthresh = 0.7, Logicthresh = 0.98
  d(APtrack)/dtime = {100 * (1 - APtrack) - 0.5 * APtrack if dVdt > 150; otherwise (-0.5) * APtrack}
  d(APtrack2)/dtime = {100 * (1 - APtrack2) - 0.5 * APtrack2 if APtrack < 0.2 and APtrack > 0.18; otherwise (-0.5) * APtrack2}
  d(APtrack3)/dtime = {100 * (1 - APtrack3) - 0.5 * APtrack3 if APtrack < 0.2 and APtrack > 0.18; otherwise (-0.01) * APtrack3}
  d(Cainfluxtrack)/dtime = {(-1) * A_cap * (i_CaCa + i_Ca_T - 2 * i_NaCa + i_p_Ca + i_Ca_b) / (2 * V_myo * F) if APtrack > 0.2; 0 if APtrack2 > 0.01 and APtrack <= 0.2; otherwise (-0.5) * Cainfluxtrack}
  d(OVRLDtrack)/dtime = {50 * (1 - OVRLDtrack) if 1 / (1 + K_mCSQN / Ca_JSR) > CSQNthresh and OVRLDtrack3 < 0.37 and APtrack3 < 0.37; otherwise (-0.5) * OVRLDtrack}
  d(OVRLDtrack2)/dtime = {50 * (1 - OVRLDtrack2) if OVRLDtrack > Logicthresh and OVRLDtrack2 < Logicthresh; otherwise (-0.5) * OVRLDtrack2}
  d(OVRLDtrack3)/dtime = {50 * (1 - OVRLDtrack3) if OVRLDtrack > Logicthresh and OVRLDtrack3 < Logicthresh; otherwise (-0.01) * OVRLDtrack3}
  G_rel_Viswanathan = {G_rel_max * (Cainfluxtrack - delta_Ca_ith) / (K_mrel + Cainfluxtrack - delta_Ca_ith) * (1 - APtrack2) * APtrack2 if Cainfluxtrack > delta_Ca_ith; G_rel_overload * (1 - OVRLDtrack2) * OVRLDtrack2 if Cainfluxtrack <= delta_Ca_ith and OVRLDtrack2 > 0; otherwise 0}
  RyRopen = 1 / (1 + exp(2) * APtrack2)
  RyRclose = 1 - RyRopen
  G_rel = RyRopen * RyRclose * 150 / (1 + exp((i_CaCa + i_Ca_T - 2 * i_NaCa + i_p_Ca + i_Ca_b + 5) / 0.9))
  i_rel = G_rel * (Ca_JSR - Cai)
  i_up = I_up * Cai / (Cai + K_mup)
  K_leak = I_up / Ca_NSR_max
  i_leak = K_leak * Ca_NSR
  i_tr = (Ca_NSR - Ca_JSR) / tau_tr
  d(Ca_JSR)/dtime = 1 / (1 + CSQN_max * K_mCSQN / (K_mCSQN + Ca_JSR)^2) * (i_tr - i_rel)
  d(Ca_NSR)/dtime = (-i_tr) * V_JSR / V_NSR - i_leak + i_up
  d(Cai)/dtime = 1 / (1 + CMDN_max * K_mCMDN / (K_mCMDN + Cai)^2 + Tn_max * K_mTn / (K_mTn + Cai)^2) * ((-1) * A_cap * (i_CaCa + i_Ca_T - 2 * i_NaCa + i_p_Ca + i_Ca_b) / (2 * V_myo * F) + i_rel * V_JSR / V_myo + (i_leak - i_up) * V_NSR / V_myo)
Component ionic_concentrations
  values: Nai = 10 millimolar, Nao = 140 millimolar, Ki = 144.473 millimolar, Ko = 5.4 millimolar
  d(Nai)/dtime = (-1) * (i_Na + i_CaNa + i_Na_b + i_ns_Na + i_NaCa * 3 + i_NaK * 3) * A_cap / (V_myo * F)
  d(Ki)/dtime = (-1) * (I_st + i_CaK + i_Kr + i_Ks + i_K1 + i_Kp + i_K_Na + i_K_ATP + i_to + i_ns_K + (-i_NaK) * 2) * A_cap / (V_myo * F)
Component geometry
  values: preplength = 0.1 mm, radius = 0.011 mm, A_cap = 0.0001534 cm2
  volume = pi * preplength * radius^2
  V_myo = 0.68 * volume
  V_JSR = 0.0048 * volume
  V_NSR = 0.0552 * volume